Simplified lignin biosynthetic pathway and the methionine salvage cycle (or Yang cycle)
Expression of S-adenosylmethionine Hydrolase in Tissues Synthesizing Secondary Cell Walls Alters Specific Methylated Cell Wall Fractions and Improves Biomass Digestibility. Aymerick Eudes, et al. Front Bioeng Biotechnol. 2016;4:58. PMC4949269, F1

Simplified lignin biosynthetic pathway and the methionine salvage cycle (or Yang cycle). Enzymatic steps consuming AdoMet in the lignin biosynthetic pathway are catalyzed by CCoAOMT and COMT (A). The metabolic shunt mediated by AdoMetase in the Yang cycle is shown in red (B). Abbreviations: ACC, 1-aminocyclopropanecarboxylate; AdoHCY, S-adenosylhomocysteine; AdoMet, S-adenosylmethionine; CCoAOMT, caffeoyl CoA O-methyltransferase; COMT, caffeic acid O-methyltransferase; CY, cystathionine; dcAdoMet, decarboxylated AdoMet; DHKMP, 1,2-dihydroxy-3-keto-5-methylthiopentene; DKPP, 2,3-diketo-5-methylthiopentyl-1-phosphate; ETHY, ethylene; HCY, homocysteine; HKMPP, 2-hydroxy-3-keto-5-methylthiopentenyl-1-phosphate; HS, homoserine; KMTB, α-ketomethylthiobutyrate; Met, methionine; MTA, methylthioadenosine; MTR, 5-methylthioribose; MTRP, 5-methylthioribose-1-phosphate; MTRuP, methylthioribulose-1-phosphate; NA, nicotianamide; PHS, O-phosphohomoserine; SPD, spermidine; THR, threonine. a, NA synthase; b, AdoMet decarboxylase; c, SPD synthase; d, ACC synthase; e, ACC oxidase; ①, MTA nucleosidase; ②, MTR kinase; ③, MTRP isomerase; ④, MTRuP dehydratase; ⑤, DKPP enolase; ⑥, HKMPP phosphatase; ⑦, DHKMP dioxygenase; ⑧, KMTB aminotransferase. ➊ HS kinase; ➋, CY synthase; ➌, CY β-lyase; ➍, Met synthase; ➎, Thr synthase.
